Regulon: TPP regulon
Species: Rhodospirillum centenum SW
Database: RegPrecise 3
Biological process: Thiamine biosynthesis
Effector: Thiamine pyrophosphate
Regulator family: RF00059
Regulog: TPP - Rhodospirillales
Regulator type: RNA regulatory element
Size: 4 genes in 2 operons
Method: comparative genomics reconstruction; positions are relative to the first gene's start codon

Regulated operons:
- thiO-thiS-thiG. Element: GTCGTCAAACCCGGG... at -106 (score 53.1). Genes: thiO (RC1_3102): Glycine oxidase ThiO (EC 1.4.3.19); thiS (RC1_3101): Sulfur carrier protein ThiS; thiG (RC1_3100): Thiazole biosynthesis protein ThiG.
- thiC. Element: CTGGTTTCCAGGGGT... at -194 (score 51.5). Genes: thiC (RC1_3970): Thiamin biosynthesis protein ThiC.
